EC 2.7.7.65: diguanylate cyclase (BRENDA) (part 3 of 6)
Function in Caulobacter vibrioides: metabolism (cyclic diguanylate (c-di-GMP) is a near universal signaling molecule produced by diguanylate cyclases that can direct a variety of bacterial behaviors. Effectors, e.g. LapD, can sense the c-di-GMP signal from a specific DGC. Relationship between DGC-effector contact and catalysis. Dynamics of a signaling complex, distinguishing interaction versus signaling, and relationship between local and global signaling, overview. Modeling) [Dahlstrom 2017]; DGCs operate as dimers, using their GGDEF domains to produce c-di-GMP. In addition to GGDEF, active cyclases have also been found that make use of GGEEF, AGDEF, and GGDEM motifs [Dahlstrom 2017]; malfunction (enzyme inhibition by inhibitors causes inhibition of biofilm formation of the organism) [Cho 2020]; physiological function (the primary signaling molecule promoting bacterial biofilm formation is the universal second messenger cyclic di-GMP. This dinucleotide predominantly controls the gene expression of motility, adhesins, and capsule production to coordinate biofilm formation. Cyclic di-GMP is synthesized by diguanylate cyclases (DGCs) that have a GGDEF domain and is degraded by phosphodiesterases (PDEs) containing either an EAL or an HD-GYP domain) [Cho 2020]; binding mode of the substrate analogue GTP-alpha-S (guanosine-alpha-thio-triphosphate) bound to PleD [Fernicola 2016]
Localisation in Caulobacter vibrioides: cell pole (response regulator PleD-GFP protein specifically localizes to the stalked pole and is absent from the flagellated swarmer pole. Targeting of PleD to the cell pole is coupled to the activation of its C-terminal di-guanylate cyclase domain) [Paul 2004]; cell pole (recruitment to predivisional pole during cell cycle of differentiating cells dependends on dimerisation) [Paul 2007]
Post-translational modification in Caulobacter vibrioides: phosphoprotein (localization of response regulator PleD to the stalked pole requires its activation by phosphorylation and is dependent on the polar kinases DivJ and PleC) [Paul 2004]; phosphoprotein (enzyme is activated by phosphorylation of residue D53. In vitro, enzyme PleD can be activated by beryllium fluoride, resulting in dimerization and synthesis of cyclic diguanylate) [Paul 2007]; pseudo-phosphorylation by beryllium fluoride (BeF3-) modification at residue Asp53 in Rec-domain (D1), tightens dimer [Wassmann 2007]
Variants in Caulobacter vibrioides: DELTAR359/DELTAD362 (mutations in allosteric binding site of cyclic diguanylate, abolish cyclic diguanylate binding, strong decrease in catalytic activity) [Christen 2006]; E370Q (mutation in active site, complete loss of catalytic activity without effect on allosteric binding of cyclic diguanylate) [Christen 2006]; EE370GG (mutation in active site, complete loss of catalytic activity without effect on allosteric binding of cyclic diguanylate) [Christen 2006]; R148A (increase in allosteric binding of cyclic diguanylate and increase in catalytic activity) [Christen 2006]; R148A/R178A (increase in allosteric binding of cyclic diguanylate and increase in catalytic activity) [Christen 2006]; R178A (increase in allosteric binding of cyclic diguanylate and increase in catalytic activity) [Christen 2006]; R359A (mutation in allosteric binding site of cyclic diguanylate, strong decrease in cyclic diguanylate binding, strong decrease in catalytic activity) [Christen 2006]; R359V (strong decrease in catalytic activity) [Christen 2006]; R390A (mutation in allosteric binding site of cyclic diguanylate, strong decrease in cyclic diguanylate binding. Catalytic activity comaprable to wild-type) [Christen 2006]; D53N (less than 1% of wild-type activity) [Paul 2007]; D53N (no activation by BeF3, lack of phosphoryl acceptor site) [Paul 2007]; E370Q (mainly dimeric, inactive mutant of the guanylate cyclase domain GG(D/E)EF (Mg2+ coordination), no activation by BeF3 or protein concentration above 50 microM) [Paul 2007]; Y26A (almost complete loss of activity) [Paul 2007]; Y26A (dimerisation mutant, nearly inactive, mainly monomeric) [Paul 2007]; D327A (inactive due to loss of coordination of Mg2+) [Wassmann 2007]; R148A/R178A (double mutant) [Wassmann 2007]; R148A/R178A/R313A (triple mutant, KD for binding of cyclic di-3,5-guanylate: 4 microM (10fold higher than wild-type), 60fold increased KI for product inhibition by cyclic di-3,5-guanylate, residual catalytic activity) [Wassmann 2007]; R313A (part of inhibitory site) [Wassmann 2007]
Subunits in Caulobacter vibrioides: dimer (enzymatically active state, concentration dependent, crosslinking (using disuccinimidyl suberate, DSS)) [Paul 2007]; dimer is the catalytically active state of enzyme [Paul 2007]; dimer (at high protein concentrations and/or presence of divalent metal ions (Mg2+, Mn2+), tightened upon BeF3-modification, exothermic dimerisation, KD: 100 microM, gel filtration chromatography and crystallography) [Wassmann 2007]
pH optimum in Caulobacter vibrioides: 8 (maximum activity between pH 7.5 and 8.5) [Paul 2007]; 7.5 (assay at) [Fernicola 2016]
pH range in Caulobacter vibrioides: 6.5-10 (enzymatically active) [Paul 2007]
Temperature optimum in Caulobacter vibrioides: 22 °C (assay at room temperature) [Fernicola 2016]
Stability in Caulobacter vibrioides: activity decreases with increasing NaCl concentration and in presence of KCl (25 mM) [Paul 2007]
Crystal structure in Caulobacter vibrioides: in complex with product cyclic diguanylate. The guanine base is H-bonded to N335 and D344, whereas the ribosyl and alpha-phosphate moieties extend over the beta2-beta3-hairpin that carries the GGEEF signature motif. In the crystal, cyclic diguanylate molecules are crosslinking active sites of adjacent dimers. In solution, two diguanylate cyclase doamins of a dimer may align in a twofold symmetric way to catalyze synthesis of cyclic diguanylate [Chan 2004]; after activation by berillium trifluoride. Activation causes rearrangement of an adaptor domain which in turn promotes dimer formation. The substrate analogue GTPgammaS and two putative cations are bound to the active sites. Identification of a second cyclic diguanylate binding mode that crosslinks the diguanylate cyclase domains within a protein dimer and results in noncompetitive product inhibition [Wassmann 2007]; BeF3-/Mg2+-modified PleD (100 microM) in presence of cyclic di-3,5-guanylate (0.2 mM) and substrate-analog GTPalphaS (1 mM), hanging-drop vapour-diffusion: equal volumes protein solution (10 mg/ml) and precipitant solution (0.1M HEPES pH 8, 0.73 M Na2SO4), crystals: needle shape, space group: P2(1)2(1)2(1), unit cell parameters: a: 128.9, b: 132.6, c: 88.4, resolved by molecular replacement using PDB: 1W25 as model, tightened dimer interface at the dyad symmetric stem between D1/D2 domains of the two monomers upon rotation of D2 relative to D1, restructured beta4alpha4 loop compared to nonactivated state, GTPalphaS bound to both diguanylate cyclase (GGDEF) domain active sites, 2fold symmetric crosslinking of GGDEF domains of the structural dimer in presence of cyclic di-3,5-guanylate, cyclic di-3,5-guanylate bound to allosteric (inhibitory) site similarly to nonactivated state [Wassmann 2007]
Cloning in Caulobacter vibrioides: expression as GFP fusion protein for subcellular targeting, expression with His-tag in Escherichia coli [Paul 2004]; for expression with His-tag or as GFP-fusion protein [Paul 2007]; in pBR322 for inducible expression with C-terminal hexa-His-tag in Escherichia coli BL21(DE3)pLysS [Wassmann 2007]
Purification in Caulobacter vibrioides: recombinant protein [Paul 2004]; immobilized metal affinity chromatography followed by dialysis and analytical or preparative size exclusion chromatography on Superdex 200 column [Paul 2007]; metal affinity chromatography (elution with 200 mM imidazole) followed by size-exclusion chromatography on Superdex 200 HR 26/60 column and analytical size-exclusion chromatography on Superdex 200 HR 10/30 column [Wassmann 2007]
Names used in Caulobacter vibrioides: PleD [Paul 2004, Paul 2007, Cho 2020, Fernicola 2016]; diguanylate cyclase [Paul 2007, Wassmann 2007]; PleD (response regulator with diguanylate cyclase (GGDEF) domain, Rec domain (D1) and Rec-like adaptor domain (D2)) [Wassmann 2007]; DGC [Dahlstrom 2017, Cho 2020, Fernicola 2016]; Dgc1 [Dahlstrom 2017]; DgcA [Cho 2020]

Protein in Pseudomonas fluorescens: PfO-1 [De 2008]; Pfl01_4666 (Q3K751), Q3KFC4 [Newell 2011]; studied in [Petrova 2014, Muriel 2019]; Pfl01_4666 (Q3K751) [Dahlstrom 2015, Dahlstrom 2016]
Natural substrates and products in Pseudomonas fluorescens: 2 GTP -> 2 diphosphate + cyclic di-3',5'-guanylate [Dahlstrom 2016]; diguanylate cyclase GcbC physically interacts with the effector protein LapD in order to promote biofilm formation [Dahlstrom 2016]
Substrates and products in Pseudomonas fluorescens: GTP + GTP -> cyclic di-3',5'-guanylate + diphosphate + diphosphate (2 mM Mg2+, 25°C; product: analysis by coupled spectrophotometric assay measuring diphosphate synthesis or by reverse-phase HPLC) [De 2008]; GTP -> cyclic di-3',5'-guanylate + diphosphate [Newell 2011]
Activators (+) in Pseudomonas fluorescens: acetyl phosphate [Newell 2011]
Inhibitors (-) in Pseudomonas fluorescens: cyclic di-3',5'-guanylate (product inhibition, allosteric, negative feedback, slow intrinsic off-rate of cyclic di-3,5-guanylate from RxxD inhibitory-site motif, inhibitory action depends on tetramer formation and subsequent conformational change in dimeric enzyme from global to elongated shape) [De 2008]; c-di-GMP (feedback inhibition of DGC enzyme GcbC, modelling. In the crystal structure, two molecules of c-di-GMP are found to be bound between the primary and secondary I-sites of this inactive dimer. Three more residues are found to coordinate the formation of the I-site pocket where residue R363 of each monomer of GcbC forms a polar contact with residues E360 and E429 of the other GcbC monomer within the dimer complex of this protein) [Dahlstrom 2016]; GcbC has a primary inhibitory site with the previously characterized RXXD motif. The RXXD motif is found at residues R410 to D413 of GcbC. Residue R409 also makes contact with a c-di-GMP molecule. In addition to the primary I-site, GcbC also contains a secondary I-site at position R366 that completes GcbC's regulatory c-di-GMP binding site. The autoinhibitory site (I-site) of a diguanylate cyclase is a necessary element for interaction and signaling with an effector protein [Dahlstrom 2016]
Specific activity in Pseudomonas fluorescens: increased activity in presence of phosphodiesterases through hydrolysis of cyclic di-3,5-guanylate thus reduction of product inhibition [De 2008]
Function in Pseudomonas fluorescens: malfunction (a deletion mutant shows a marked reduction in biofilm formation) [Newell 2011]; physiological function (Pseudomonas fluorescens GcbA is functional in P.seudomonas aeruginosa and is capable of restoring phenotypes associated with inactivation of gcbA in P.seudomonas aeruginosa to wild-type levels. Motility and attachment of a gcbA mutant strain can be restored to wild-type levels via overexpression of the small regulatory RNA RsmZ. While both contribute to the regulation of initial surface attachment and flagellum-driven motility, GcbA and the phosphodiesterase DipA act within different signaling networks to regulate these processes) [Petrova 2014]; malfunction (mutation of residues at the I-site of a DGC disrupts the interaction with its target receptor. By creating various substitutions to a DGC's I-site, it is shown that signaling between a DGC (GcbC) and its target protein (LapD) is a combined function of the I-site-dependent protein-protein interaction and the level of c-di-GMP production. Disruption of the I-site of GcbC leads to deregulation of c-di-GMP production, an increase in the c-di-GMP level and a concomitant increase in c-di-GMP-regulated processes) [Dahlstrom 2016]; the autoinhibitory I-site of a diguanylate cyclase is a necessary element for interaction and signaling with an effector protein [Dahlstrom 2016]; physiological function (many bacteria contain large cyclic diguanylate (c-di-GMP) signaling networks made of diguanylate cyclases (DGCs) and phosphodiesterases that can direct cellular activities sensitive to c-di-GMP levels. While DGCs synthesize c-di-GMP, many DGCs also contain an autoinhibitory site (I-site) that binds c-di-GMP to halt excess production of this small molecule, thus controlling the amount of c-di-GMP available to bind to target proteins in the cell. Signaling between a DGC (GcbC) and its target protein (LapD) is a combined function of the I-site-dependent protein-protein interaction and the level of c-di-GMP production. The dual role of the I-site in modulating DGC activity as well as participating in protein-protein interactions suggests caution in interpreting the function of the I-site as only a means to negatively regulate a cyclase. These results implicate the I-site as an important positive and negative regulatory element of DGCs that may contribute to signaling specificity. Signaling specificity in Pseudomonas fluorescens is achieved by physical interaction is the regulation of biofilm formation by the inner membrane proteins GcbC and LapD. GcbC is a DGC that signals to the effector LapD. When bound to c-di-GMP, LapD changes conformation to sequester a periplasmic protease called LapG, thus allowing the large adhesin LapA to accumulate on the cell surface and thereby promoting biofilm formation) [Dahlstrom 2016]
Function in Pseudomonas fluorescens: metabolism (AdrA acts independently of the Gac system, which is also consistent with the activity of AdrA in the SadB branch of the signaling pathway, hypothetical regulatory model for flagellar synthesis in Pseudomonas fluorescens strain F113, overview) [Muriel 2019]; physiological function (the diguanylate cyclase AdrA regulates flagellar biosynthesis in Pseudomonas fluorescens F113 through SadB. AdrA is a diguanylate cyclase implicated in c-di-GMP-mediated cellulose production and biofilm formation. AdrA is involved in swimming and biofilm formation, since inactivation of the adrA gene results in increased swimming motility and a reduction in the initial stages of attachment to surfaces. The enzyme is implicated in flagellar gene expression, genetic interaction between adrA and sadB indicates that AdrA participates in the regulation of flagella biogenesis) [Muriel 2019]
Localisation in Pseudomonas fluorescens: membrane [Dahlstrom 2015]; membrane (AdrA is a predicted membrane protein with a putative sensory domain) [Muriel 2019]
Variants in Pseudomonas fluorescens: mutant bearing a GGDEF-to-GGAAF mutation is able to complement a deletion mutant [Newell 2011]; mutant bearing a GGDEF-to-GGAAF mutation is not able to complement a deletion mutant [Newell 2011]; D413K (site-directed mutagenesis, the mutant shows slightly reduced activity compared to wild-type) [Dahlstrom 2016]; E360R (site-directed mutagenesis, the mutant shows about 50% increased activity compared to wild-type, but reduced biofilm formation despite elevated levels of c-di-GMP production) [Dahlstrom 2016]; E429R (site-directed mutagenesis, the mutant shows slightly increased activity compared to wild-type, but reduced biofilm formation despite elevated levels of c-di-GMP production) [Dahlstrom 2016]; a mutagenic bacterial two-hybrid (B2H) screen is conducted to identify alleles of GcbC that fail to interact with LapD. Disruption of the I-site of GcbC leads to deregulation of c-di-GMP production [Dahlstrom 2016]; R363E (site-directed mutagenesis, the I-site mutant shows a 20fold increase in c-di-GMP production) [Dahlstrom 2016]; R366E (site-directed mutagenesis, the I-site mutant shows a 16fold increase in c-di-GMP production) [Dahlstrom 2016]; generation of the adrA mutant harbouring the pCdrA::gfpC biosensor vector, the adrA mutant shows enhanced fliC expression [Muriel 2019]
Subunits in Pseudomonas fluorescens: dimer (compact structure, globular shape, active state, phosphodiesterase-treated (hydrolysis of bound cyclic di-3,5-guanylate) and nucleotide-free wild-type, coupled gel-filtration/multiangle light scattering) [De 2008]; dimer (elongated shape, product-inhibited state, purified wild-type (cyclic di-3,5-guanylate-bound), coupled gel-filtration/multiangle light scattering) [De 2008]; compact and elongated dimeric conformation correspond to catalytically active and inactive state, respectively [De 2008]; tetramer (transient intermediate state between active, compact dimer and product-inhibited, elongated dimer, induced by high enzyme concentration, nucleotide-depleted wild-type, coupled gel-filtration/multiangle light scattering) [De 2008]
Crystal structure in Pseudomonas fluorescens: isoform GcbC physically interacting with its target protein at a conserved interface, and this interface can be predictive of diguanylate cyclase-target protein interactions. Physical interaction is necessary for the enzyme to maximally signal its target [Dahlstrom 2015]; GcbC bound to c-di-GMP, X-ray diffraction structure determination and analysis [Dahlstrom 2016]
Cloning in Pseudomonas fluorescens: from genomic DNA in pET21 for inducible expression with C-terminal hexa-His-tag in Escherichia coli BL21(DE3) [De 2008]; addition of a C-terminal His-tag to GcbC results in a loss of function and stability [Newell 2011]; expressed in Escherichia coli as a His-tagged fusion protein [Newell 2011]; stably expressed in Escherichia coli as a His-tagged fusion protein [Newell 2011]; recombinant expression of the enzyme in Escherichia coli strain BTH101, recombinant expression of enzyme GcbC wild-type and mutants D413K, E360R, and E429R in Pseudomonas aeruginosa strain UCBPP-PA14, the expression is induced with 0.1% arabinose [Dahlstrom 2016]; gene adrA, recombinant overexpression in Pseudomonas fluorescens strain F113 and in Escherichia coli strain DH5alpha [Muriel 2019]
Purification in Pseudomonas fluorescens: from bacterial lysate by metal affinity chromatography and gel-filtration, product cyclic di-3,5-guanylate co-purified with wild-type from bacterial extracts despite dialysis, nucleotide-free wild-type generated by treatment with phosphodiesterase and subsequent metal affinity chromatography and gel-filtration [De 2008]
Names used in Pseudomonas fluorescens: diguanylate cyclase [De 2008, Newell 2011]; WspR (locus tag Pfl__1058) [De 2008]; gcbB [Newell 2011]; gcbC [Newell 2011, Dahlstrom 2015, Dahlstrom 2016]; Pfl01_1058 [Newell 2011]; Pfl01_1789 [Newell 2011]; Pfl01_4666 [Newell 2011, Dahlstrom 2015, Dahlstrom 2016]; WspR [Newell 2011]; GcbA [Petrova 2014]; DGC [Dahlstrom 2016]; DgcP [Dahlstrom 2016]; AdrA [Muriel 2019]

Protein in Vibrio cholerae serotype O1: studied in [Hunter 2014, Dahlstrom 2017]; VC0395_0300 (A0A0H3AFM6), VC_A0965 (Q9KKY5) [Biswas 2020a]; vdcA (Q9KKZ4) [Cho 2020]; VC_1067 (Q9KT38) [Xu 2017]
Natural substrates and products in Vibrio cholerae serotype O1: 2 GTP -> 2 diphosphate + cyclic di-3',5'-guanylate [Dahlstrom 2017, Biswas 2020a, Cho 2020, Xu 2017]
Substrates and products in Vibrio cholerae serotype O1: analysis of the DGC specificity, overview [Dahlstrom 2017]; 2 GTP -> 2 diphosphate + cyclic di-3',5'-guanylate (the enzyme uses its GGDEF domain for catalysis. The GGDEF signature domain forms part of the active site A-site where GTP is bound (one molecule of GTP substrate per monomer)) [Cho 2020]
Inhibitors (-) in Vibrio cholerae serotype O1: 2',3'-O-[4-(dihydroxyiminio)-2,6-dinitrocyclohexa-2,5-diene-1,1-diyl]guanosine 5'-triphosphate [Cho 2020]; 2'-O-[2-(methylamino)benzoyl]guanosine 5'-(gammaS)triphosphate [Cho 2020]; 2'-O-[2-(methylamino)benzoyl]guanosine 5'-triphosphate [Cho 2020]; 2-hydroxy-5-[(E)-[4-[(pyridin-2-yl)sulfamoyl]phenyl]diazenyl]benzoic acid [Cho 2020]; 3-O-alpha-L-rhamnopyranosyl-(1->2)-beta-D-galactopyranosyl-(1->2)-beta-D-glucuronopyranosyl soyasapogenol B 22-O-alpha-D-glucopyranoside [Cho 2020]; 4-(2,5-dimethylphenoxy)-N-(4-morpholin-4-ylphenyl)butanamide [Cho 2020]; 4-chloro-3-nitro-N'-[(E)-(2,3,4-trihydroxyphenyl)methylidene]benzene-1-sulfonohydrazide [Cho 2020]; 9-(3-[4-[(2-amino-6-chloro-9H-purin-9-yl)methyl]-1H-1,2,3-triazol-1-yl]propyl)-6-chloro-9H-purin-2-amine [Cho 2020]; cyclic di-3',5'-(2'-fluoroguanylate) [Cho 2020]; cyclic di-3',5'-inosinylic acid [Cho 2020]; ebselen [Cho 2020]; eprosartan [Cho 2020]; screenings for chemicals capable of inhibiting the c-di-GMP synthesis activity of DGCs have been performed in order to inhibit bacterial biofilm formation. 2',3'-O-(2,4,6-trinitrophenyl) (TNP)- and 2' (3')-O-(N-methylanthraniloyl) (MANT)-substituted nucleotides are potent inhibitors of guanylyl and adenylyl cyclases [Cho 2020]; N'-((1E)-(4-ethoxy-3-[(8-oxo-1,5,6,8-tetrahydro-2H-1,5-methanopyrido[1,2-a][1,5]diazocin-3(4H)-yl)methylphenyl)methylene)]-3,4,5-trihydroxybenzohydrazide (LP3134) [Cho 2020]; N'-[(E)-(3,4-dihydroxyphenyl)methylidene]-4-methyl-3-nitrobenzene-1-sulfonohydrazide [Cho 2020]; N-(4-anilinophenyl)benzamide [Cho 2020]; [2- oxo-2-(2-oxopyrrolidin-1-yl)ethyl] 1,3-benzothiazole-6-carboxylate [Cho 2020]
Function in Vibrio cholerae serotype O1: physiological function (ectopic expression of VCA0965 in ibrio. cholerae causes a 3fold reduction in flagellar-based motility. An RXXD allosteric inhibition mutant of VCA0965 strongly inhibits motility and stimulates biofilm formation. This activity is lost when the active site of VCA0965 is mutated to AGDAF, suggesting that VCA0965 synthesizes cyclic-di-GMP. Ectopic expression of VCA0965 and VCA0965 containing a mutation in its RXXD motif significantly increases the intracellular cyclic-di-GMP levels in Vibrio cholerae and Escherichia coli. Purified VCA0965 is able to synthesize cyclic-di-GMP in vitro) [Hunter 2014]; metabolism (cyclic diguanylate (c-di-GMP) is a near universal signaling molecule produced by diguanylate cyclases that can direct a variety of bacterial behaviors. Effectors, e.g. LapD, can sense the c-di-GMP signal from a specific DGC. Relationship between DGC-effector contact and catalysis. Dynamics of a signaling complex, distinguishing interaction versus signaling, and relationship between local and global signaling, overview. Modeling) [Dahlstrom 2017]; DGCs operate as dimers, using their GGDEF domains to produce c-di-GMP. In addition to GGDEF, active cyclases have also been found that make use of GGEEF, AGDEF, and GGDEM motifs [Dahlstrom 2017]; malfunction (mutations at the central positions of the GGEEF sequence are detrimental to the functional activity of the enzyme. This DGC lacks the site for allosteric inhibition found in the other DGCs of Vibrio cholerae, suggesting a different mode of inhibitory control in this DGC) [Biswas 2020a]; malfunction (the CdgD deletion mutant shows significant alteration in the biofilm formation compared to wild-type. Deletion of cdgD causes an increase in motility) [Biswas 2020a]; physiological function (diguanylate cyclases in Vibrio cholerae are essential regulators of lifestyle switching, importance of DGCs and their product, cyclic-di-GMP, in the virulence and lifecycle of the bacteria. Biofilm formation in Vibrio cholerae empowers the bacteria to lead a dual lifestyle and enhances its infectivity. While the formation and dispersal of the biofilm involves multiple components, both proteinaceous and non-proteinaceous, the key to the regulatory control lies with the ubiquitous secondary signaling molecule, cyclic-di-GMP (c-di-GMP). Enzyme CdgD has a GGDEF domain along with a sensory PAS domain. It is a diguanylate cyclase. The enzyme does not have the conserved GGDEF motif, but has a degenerate AGDEF site. Significantly, expression of VCA0965 in Vibrio cholerae causes a 3fold reduction in flagellar-based motility. But enzyme VCA0965, despite its degenerate active site, synthesizes c-di-GMP) [Biswas 2020a]
Function in Vibrio cholerae serotype O1: physiological function (diguanylate cyclases in Vibrio cholerae are essential regulators of lifestyle switching, importance of DGCs and their product, cyclic-di-GMP, in the virulence and lifecycle of the bacteria. Biofilm formation in Vibrio cholerae empowers the bacteria to lead a dual lifestyle and enhances its infectivity. While the formation and dispersal of the biofilm involves multiple components, both proteinaceous and non-proteinaceous, the key to the regulatory control lies with the ubiquitous secondary signaling molecule, cyclic-di-GMP (c-di-GMP). Enzyme VC0395_0300 is a diguanylate cyclase with a GGEEF domain, it synthesizes c-di-GMP actively and has an essential role to play in the biofilm formation of Vibrio cholerae) [Biswas 2020a]; malfunction (enzyme inhibition by inhibitors causes inhibition of biofilm formation of the organism) [Cho 2020]; physiological function (the primary signaling molecule promoting bacterial biofilm formation is the universal second messenger cyclic di-GMP. This dinucleotide predominantly controls the gene expression of motility, adhesins, and capsule production to coordinate biofilm formation. Cyclic di-GMP is synthesized by diguanylate cyclases (DGCs) that have a GGDEF domain and is degraded by phosphodiesterases (PDEs) containing either an EAL or an HD-GYP domain) [Cho 2020]; evolution (proteins with a conserved C-terminal GGDEF domain act as DGCs, whereas proteins containing EAL or HD-GYP domains act as c-di-GMP-specific phosphodiesterases (PDEs). Vibrio cholerae genome typically encodes 31 proteins with a GGDEF domain) [Xu 2017]; the periplasmic portion of CdgH forms a homodimer in solution which undergoes conformational changes upon L-arginine binding. Homodimerization leads to alignment of the two GGDEF domains, resulting in 2fold symmetry that enables the enzyme to catalyze c-diGMP synthesis. Both tandem PBPb domains of CdgH contain a typical interlobe ligand-binding structural architecture. PBPb-I and -II domains have different amino acid binding specificity. The PBPb-I domain is primarily an L-arginine/L-lysine/L-ornithine-binding domain, whereas the PBPb-II domain exhibits a preference for L-glutamine and L-histidine, binding site structures, overview. Comparison of the CdgH PBPb-I domain with other amino acid-binding proteins [Xu 2017]; physiological function (3',5'-cyclic diguanylate monophosphate (c-di-GMP) is a ubiquitous secondary messenger that plays a key role in response regulation and lifestyle conventions of pathogenic bacteria, including Vibrio cholerae. Increases in c-di-GMP levels induce increased expression of various factors necessary for the establishment and maintenance of biofilm communities, whereas decreased levels usually lead to enhanced expression of virulence and motility factors related to biofilm degradation. C-di-GMP is synthesized from guanosine triphosphate by diguanylate cyclase (DGC) enzymes) [Xu 2017]
Localisation in Vibrio cholerae serotype O1: membrane (both PBPb-I domains are membrane-distal with the pockets oriented relatively upwards, and both PBPb-II domains are membrane-proximal with the pockets relatively downwards. The two C-terminal alpha8' helices serving as pre-transmembrane sequences at the membrane-proximal end of the structure locate adjacent to each one and can be connected to the subsequent transmembrane helices) [Xu 2017]; the periplasmic portion comprises residues 46-491. The periplasmic portion of CdgH forms a dimer in solution, L-arginine binding causes conformational changes of the dimer, structure overview. The architecture of the periplasmic tandem PBPb domains of CdgH may undergo a conformational changes from loose dimer to compact dimer [Xu 2017]
Variants in Vibrio cholerae serotype O1: ITC analysis of interactions between different amino acids and the periplasmic portion of CdgH with different truncations and mutants, overview [Xu 2017]
Subunits in Vibrio cholerae serotype O1: the periplasmic portion of CdgH forms a type I homodimer in solution which undergoes conformational changes upon L-arginine binding. The dimerization mode requires both tandem PBPb domains. Homodimerization leads to alignment of the two GGDEF domains, resulting in 2fold symmetry that enables the enzyme to catalyze c-diGMP synthesis [Xu 2017]
Molecular weight in Vibrio cholerae serotype O1: 22300 Da (monomeric PBPbI domain, analytical ultracentrifugation) [Xu 2017]; 23100 Da (monomeric PBPbI domain, sequence calculation) [Xu 2017]; 87300 Da (recombinant dimeric periplasmic portion of enzyme CdgH, analytical ultracentrifugation) [Xu 2017]; 101600 Da (dimeric periplasmic portion of enzyme CdgH, sequence calculation) [Xu 2017]
Crystal structure in Vibrio cholerae serotype O1: purified recombinant periplasmic portion (residues 46-491, which includes the tandem PBPb-I and PBPb-II domains) of C-terminally His6-tagged CdgH, X-ray diffraction structure determination and analysis at 2.6 A resolution [Xu 2017]
Cloning in Vibrio cholerae serotype O1: recombinant expression of the C-terminally His6-tagged CdgH periplasmic portion (residues 46-491) including the tandem PBPb-I and PBPb-II domains of the enzyme [Xu 2017]
Purification in Vibrio cholerae serotype O1: recombinant C-terminally His6-tagged CdgH periplasmic portion [Xu 2017]
Names used in Vibrio cholerae serotype O1: VCA0965 [Hunter 2014, Biswas 2020a]; cdgJ [Dahlstrom 2017]; DGC [Dahlstrom 2017, Biswas 2020a, Cho 2020, Xu 2017]; GGDEF family protein (UniProt) [Biswas 2020a]; VC0395_0300 [Biswas 2020a]; VC_A0965 [Biswas 2020a]; CdgH [Xu 2017]; GGDEF domain-containing protein (UniProt) [Xu 2017]; VC_1067 [Xu 2017]

References:
[Paul 2004] Paul, R.; Weiser, S.; Amiot, N.C.; Chan, C.; Schirmer, T.; Giese, B.; Jenal, U. Cell cycle-dependent dynamic localization of a bacterial response regulator with a novel di-guanylate cyclase output domain (2004), Genes Dev., 18, 715-727.
[Christen 2006] Christen, B.; Christen, M.; Paul, R.; Schmid, F.; Folcher, M.; Jenoe, P.; Meuwly, M.; Jenal, U. Allosteric control of cyclic di-GMP signaling (2006), J. Biol. Chem., 281, 32015-32024.
[Paul 2007] Paul, R.; Abel, S.; Wassmann, P.; Beck, A.; Heerklotz, H.; Jenal, U. Activation of the diguanylate cyclase PleD by phosphorylation-mediated dimerization (2007), J. Biol. Chem., 282, 29170-29177.
[Chan 2004] Chan, C.; Paul, R.; Samoray, D.; Amiot, N.C.; Giese, B.; Jenal, U.; Schirmer, T. Structural basis of activity and allosteric control of diguanylate cyclase (2004), Proc. Natl. Acad. Sci. USA, 101, 17084-17089.
[Wassmann 2007] Wassmann, P.; Chan, C.; Paul, R.; Beck, A.; Heerklotz, H.; Jenal, U.; Schirmer, T. Structure of BeF3--modified response regulator PleD: implications for diguanylate cyclase activation, catalysis, and feedback inhibition (2007), Structure, 15, 915-927.
[De 2008] De, N.; Pirruccello, M.; Krasteva, P.V.; Bae, N.; Raghavan, R.V.; Sondermann, H. Phosphorylation-independent regulation of the diguanylate cyclase WspR (2008), PLoS Biol., 6, 601-617.
[Newell 2011] Newell, P.; Yoshioka, S.; Hvorecny, K.; Monds, R.; OToole, G. Systematic analysis of diguanylate cyclases that promote biofilm formation by Pseudomonas fluorescens Pf0-1 (2011), J. Bacteriol., 193, 4685-4698.
[Hunter 2014] Hunter, J.; Severin, G.; Koestler, B.; Waters, C. The Vibrio cholerae diguanylate cyclase VCA0965 has an AGDEF active site and synthesizes cyclic di-GMP (2014), BMC Microbiol., 14, 22.
[Petrova 2014] Petrova, O.E.; Cherny, K.E.; Sauer, K. The Pseudomonas aeruginosa diguanylate cyclase GcbA, a homolog of P. fluorescens GcbA, promotes initial attachment to surfaces, but not biofilm formation, via regulation of motility (2014), J. Bacteriol., 196, 2827-2841.
[Dahlstrom 2015] Dahlstrom, K.M.; Giglio, K.M.; Collins, A.J.; Sondermann, H.; OToole, G.A. Contribution of physical interactions to signaling specificity between a diguanylate cyclase and its effector (2015), MBio, 6, e01978-15.
[Dahlstrom 2017] Dahlstrom, K.M.; O'Toole, G.A. A symphony of cyclases specificity in diguanylate cyclase signaling (2017), Annu. Rev. Microbiol., 71, 179-195 .
[Biswas 2020a] Biswas, S.; Chouhan, O.; Bandekar, D. Diguanylate cyclases in Vibrio cholerae essential regulators of lifestyle switching (2020), Front. Cell. Infect. Microbiol., 10, 582947 .
[Cho 2020] Cho, K.H.; Tryon, R.G.; Kim, J.H. Screening for diguanylate cyclase (DGC) inhibitors mitigating bacterial biofilm formation (2020), Front. Chem., 8, 264 .
[Fernicola 2016] Fernicola, S.; Paiardini, A.; Giardina, G.; Rampioni, G.; Leoni, L.; CutruzzolÃ , F.; Rinaldo, S. In silico discovery and in vitro validation of catechol-containing sulfonohydrazide compounds as potent inhibitors of the diguanylate cyclase PleD (2016), J. Bacteriol., 198, 147-156 .
[Dahlstrom 2016] Dahlstrom, K.M.; Giglio, K.M.; Sondermann, H.; OToole, G.A. The inhibitory site of a diguanylate cyclase is a necessary element for interaction and signaling with an effector protein (2016), J. Bacteriol., 198, 1595-1603 .
[Xu 2017] Xu, M.; Wang, Y.Z.; Yang, X.A.; Jiang, T.; Xie, W. Structural studies of the periplasmic portion of the diguanylate cyclase CdgH from Vibrio cholerae (2017), Sci. Rep., 7, 1861 .
[Muriel 2019] Muriel, C.; Blanco-Romero, E.; Trampari, E.; Arrebola, E.; Duran, D.; Redondo-Nieto, M.; Malone, J.G.; Martin, M.; Rivilla, R. The diguanylate cyclase AdrA regulates flagellar biosynthesis in Pseudomonas fluorescens F113 through SadB (2019), Sci. Rep., 9, 8096 .